IMP biosynthesis via de novo pathway in Myxococcus xanthus (strain DK1622)

Class: Purine metabolism

Sub-pathway: 5-amino-1-(5-phospho-D-ribosyl)imidazole from N(2)-formyl-N(1)-(5-phospho-D-ribosyl)glycinamide
Step 1 of 2: Phosphoribosylformylglycinamidine synthase, gene purL (MXAN_2349), UniProt Q1D9V4, EC 6.3.5.3
  N(2)-formyl-N(1)-(5-phospho-beta-D-ribosyl)glycinamide + L-glutamine + ATP + H2O = 2-formamido-N(1)-(5-O-phospho-beta-D-ribosyl)acetamidine + L-glutamate + ADP + phosphate + H(+) [RHEA:17129]
  Location: Cytoplasm
  Function: Phosphoribosylformylglycinamidine synthase involved in the purines biosynthetic pathway. Catalyzes the ATP-dependent conversion of formylglycinamide ribonucleotide (FGAR) and glutamine to yield formylglycinamidine ribonucleotide (FGAM) and glutamate.
  Evidence for the pathway: by sequence model
Step 2 of 2: Phosphoribosylformylglycinamidine cyclo-ligase, gene purM (MXAN_2701), UniProt Q1D8V5, EC 6.3.3.1
  2-formamido-N(1)-(5-O-phospho-beta-D-ribosyl)acetamidine + ATP = 5-amino-1-(5-phospho-beta-D-ribosyl)imidazole + ADP + phosphate + H(+) [RHEA:23032]
  Location: Cytoplasm
  Evidence for the pathway: by sequence model

Sub-pathway: 5-formamido-1-(5-phospho-D-ribosyl)imidazole-4-carboxamide from 5-amino-1-(5-phospho-D-ribosyl)imidazole-4-carboxamide (10-formyl THF route)
Step 1 of 1: Bifunctional purine biosynthesis protein PurH, gene purH (MXAN_2914), UniProt Q1D898, EC 2.1.2.3, 3.5.4.10
  (6R)-10-formyltetrahydrofolate + 5-amino-1-(5-phospho-beta-D-ribosyl)imidazole-4-carboxamide = 5-formamido-1-(5-phospho-D-ribosyl)imidazole-4-carboxamide + (6S)-5,6,7,8-tetrahydrofolate [RHEA:22192]
  IMP + H2O = 5-formamido-1-(5-phospho-D-ribosyl)imidazole-4-carboxamide [RHEA:18445]
  Evidence for the pathway: by sequence model

Sub-pathway: IMP from 5-formamido-1-(5-phospho-D-ribosyl)imidazole-4-carboxamide
Step 1 of 1: Bifunctional purine biosynthesis protein PurH, gene purH (MXAN_2914), UniProt Q1D898, EC 2.1.2.3, 3.5.4.10
  (6R)-10-formyltetrahydrofolate + 5-amino-1-(5-phospho-beta-D-ribosyl)imidazole-4-carboxamide = 5-formamido-1-(5-phospho-D-ribosyl)imidazole-4-carboxamide + (6S)-5,6,7,8-tetrahydrofolate [RHEA:22192]
  IMP + H2O = 5-formamido-1-(5-phospho-D-ribosyl)imidazole-4-carboxamide [RHEA:18445]
  Evidence for the pathway: by sequence model
